Organism: Homo sapiens
Source: UniProt tissue, tissue

Members (2):
1. DNAAF6, EPPIN

Category: Ciliated epithelial cells